# TTR
Organism: Homo sapiens

Complexes listed under this subunit:
TTR-RBP complex: RBP4 x2, TTR x4 [CORUM, PDB; PMID 8639713; PDB:1qab, PDB:2wqa, PDB:1rlb]
TTR x2 [PDB; PDB:8e7e, PDB:5u48, PDB:1dvq, PDB:1ttb, PDB:1eta, PDB:7q9n, PDB:4wnj, PDB:1g1o]